pathway: Porphyrin and chlorophyll metabolism

ModelSEED model template for microbial. Each reaction is followed by the functional roles that bring it into a model.

2 5-Aminolevulinate => 2 H2O + H+ + Porphobilinogen (rxn00029; conditional)
  requires: Porphobilinogen synthase (EC 4.2.1.24)
H2O + 4 Porphobilinogen => 4 NH3 + Hydroxymethylbilane (rxn00060; conditional)
  requires: Porphobilinogen deaminase (EC 2.5.1.61)
Hydroxymethylbilane <=> H2O + UroporphyrinogenIII (rxn02264; conditional)
  requires: Uroporphyrinogen-III synthase (EC 4.2.1.75)
2 S-Adenosyl-L-methionine + UroporphyrinogenIII <=> 2 S-Adenosyl-homocysteine + H+ + Precorrin 2 (rxn02287; conditional)
NAD + Precorrin 2 <=> NADH + 2 H+ + Sirohydrochlorin (rxn02774; conditional)
Co2+ + Sirohydrochlorin <=> 2 H+ + Cobalt-precorrin 2 (rxn04045; conditional)
  requires: Sirohydrochlorin cobaltochelatase (EC 4.99.1.3) OR Sirohydrochlorin cobaltochelatase CbiK (EC 4.99.1.3)
O2 + 2 D-Urobilinogen <=> 2 H2O + 2 D-Urobilin (rxn00051; gapfilling)
2 H2O + NAD + 2 Vitamin B12r <=> NADH + 2 H+ + 2 Aquacobalamin (rxn00072; conditional)
NAD + 2 Cbl <=> NADH + 2 Vitamin B12r (rxn00074; conditional)
  requires: Cob(II)alamin reductase
NADPH + 2 H+ + 2 Aquacobalamin <=> 2 H2O + NADP + 2 Vitamin B12r (rxn00080; conditional)
Pyruvate + 5-Aminolevulinate <=> L-Alanine + 4,5-Dioxopentanoate (rxn01628; conditional)
5-Aminolevulinate <=> L-Glutamate1-semialdehyde (rxn01629; conditional)
  requires: Glutamate-1-semialdehyde aminotransferase (EC 5.4.3.8)
2 UDPglucuronate + Bilirubin <=> 2 UDP + Bilirubin-bisglucuronoside (rxn01721; conditional)
NAD + Bilirubin <=> NADH + H+ + Biliverdin (rxn01722; conditional)
2 H+ + Biliverdin + Reducedferredoxin <=> 15,16-Dihydrobiliverdin + Oxidizedferredoxin (rxn06981; conditional)
2 H+ + 15,16-Dihydrobiliverdin + Reducedferredoxin <=> (3Z)-Phycoerythrobilin + Oxidizedferredoxin (rxn06982; conditional)
(3Z)-Phycocyanobilin <=> (3Z)-Phycoerythrobilin (rxn11640; gapfilling)
NADP + Bilirubin <=> NADPH + H+ + Biliverdin (rxn01723; conditional)
O2 + 2 Bilirubin <=> 2 H2O + 2 Biliverdin (rxn01724; conditional)
2 H+ + Siroheme <=> Sirohydrochlorin + Fe+2 (rxn02056; conditional)
  requires: Sirohydrochlorin ferrochelatase (EC 4.99.1.4)
O2 + 4 H+ + 4 Fe+2 <=> 2 H2O + 4 Fe+3 (rxn00056; conditional)
  requires: Ferroxidase (EC 1.16.3.1)
NADP + HCN + Cbl <=> NADPH + Dicopac (rxn02151; conditional)
Nicotinate ribonucleotide + Dimethylbenzimidazole <=> H+ + Niacin + alpha-Ribazole 5'-phosphate (rxn02897; conditional)
  requires: Nicotinate-nucleotide--dimethylbenzimidazole phosphoribosyltransferase (EC 2.4.2.21)
H2O + alpha-Ribazole 5'-phosphate => Phosphate + alpha-Ribazole (rxn03150; conditional)
  requires: Alpha-ribazole-5'-phosphate phosphatase (EC 3.1.3.73)
alpha-Ribazole + Adenosylcobinamide-GDP <=> 2 H+ + GMP + Calomide (rxn03538; conditional)
  requires: Cobalamin synthase
2 S-Adenosyl-L-methionine + Precorrin 6B <=> CO2 + 2 S-Adenosyl-homocysteine + 2 H+ + Precorrin 8 (rxn03491; conditional)
  requires: Cobalt-precorrin-6y C15-methyltransferase [decarboxylating] (EC 2.1.1.-) OR Cobalt-precorrin-6y C5-methyltransferase (EC 2.1.1.-)
2 H+ + Precorrin 8 <=> Hydrogenobyrinate (rxn03512; conditional)
  requires: Cobalt-precorrin-8x methylmutase (EC 5.4.1.2)
2 H2O + 2 ATP + 2 L-Glutamine + Hydrogenobyrinate <=> 2 ADP + 2 Phosphate + 2 L-Glutamate + 2 H+ + Hydrogenobyrinate diamide (rxn06887; conditional)
H2O + ATP + Co2+ + Hydrogenobyrinate diamide <=> ADP + Phosphate + 2 H+ + Cob(II)yrinate diamide (rxn03542; conditional)
  requires: Aerobic cobaltochelatase CobS subunit (EC 6.6.1.2) OR Aerobic cobaltochelatase CobT subunit (EC 6.6.1.2) OR cobaltochelatase (EC 6.6.1.2)
FMNH2 + 2 Cob(II)yrinate diamide <=> FMN + 3 H+ + 2 Cob(I)yrinate diamide (rxn11650; conditional)
  requires: 5,6-dimethylbenzimidazole synthase, flavin destructase family
ATP + 2 H+ + Cob(I)yrinate diamide <=> Triphosphate + Adenosyl cobyrinate diamide (rxn03535; conditional)
  requires: Cob(I)alamin adenosyltransferase PduO (EC 2.5.1.17) OR Cob(I)alamin adenosyltransferase (EC 2.5.1.17)
4 H2O + 4 ATP + 4 L-Glutamine + Adenosyl cobyrinate diamide <=> 4 ADP + 4 Phosphate + 4 L-Glutamate + 6 H+ + Adenosylcobyric acid (rxn03540; conditional)
  requires: Cobyric acid synthase
1-Aminopropan-2-ol + Adenosylcobyric acid <=> H2O + Adenosyl cobinamide (rxn03541; conditional)
  requires: Adenosylcobinamide amidohydrolase (EC 3.5.1.90)
ATP + Adenosyl cobinamide <=> ADP + H+ + Adenosyl cobinamide phosphate (rxn03536; conditional)
  requires: Adenosylcobinamide-phosphate guanylyltransferase (EC 2.7.7.62)
GTP + H+ + Adenosyl cobinamide phosphate <=> PPi + Adenosylcobinamide-GDP (rxn03537; conditional)
  requires: Adenosylcobinamide-phosphate guanylyltransferase (EC 2.7.7.62)
NADP + Precorrin 6B <=> NADPH + H+ + Precorrin 6A (rxn03492; conditional)
  requires: Cobalt-precorrin-6x reductase (EC 1.3.1.54)
S-Adenosyl-L-methionine + Cobalt-precorrin 3 <=> S-Adenosyl-homocysteine + H+ + Cobalt-precorrin 4 (rxn04047; conditional)
  requires: Cobalt-precorrin-3b C17-methyltransferase OR precorrin-3B C17-methyltransferase (EC 2.1.1.131)
S-Adenosyl-L-methionine + H+ + Cobalt-precorrin 4 <=> S-Adenosyl-homocysteine + Cobalt-precorrin 5 (rxn04048; conditional)
  requires: Cobalt-precorrin-4 C11-methyltransferase (EC 2.1.1.133)
H2O + Cobalt-precorrin 5 <=> Acetaldehyde + Cobalt-precorrin 5B (rxn07586; conditional)
  requires: Cobalamin biosynthesis protein CbiG
S-Adenosyl-L-methionine + Cobalt-precorrin 5B <=> S-Adenosyl-homocysteine + 2 H+ + Cobalt-precorrin 6 (rxn07587; conditional)
  requires: Cobalt-precorrin-6 synthase, anaerobic
NADPH + 2 H+ + Cobalt-precorrin 6 <=> NADP + Cobalt-precorrin 6B (rxn04050; conditional)
  requires: Cobalt-precorrin-6x reductase (EC 1.3.1.54)
O2 + 2 Urobilinogen <=> 2 H2O + 2 I-Urobilin (rxn04148; gapfilling)
O2 + 2 L-Urobilinogen <=> 2 H2O + 2 L-Urobilin (rxn04149; gapfilling)
NADPH + H+ + Divinyl chlorophyllide a <=> NADP + Chlorophyllide (rxn04159; conditional)
  requires: Divinyl protochlorophyllide a 8-vinyl-reductase (EC 1.3.1.75)
NADP + Chlorophyllide <=> NADPH + H+ + Protochlorophyllide (rxn02716; conditional)
  requires: Light-dependent protochlorophyllide reductase (EC 1.3.1.33)
H2O + ATP + H+ + Protochlorophyllide <=> ADP + Phosphate + Chlorophyllide (rxn04160; conditional)
  requires: Light-independent protochlorophyllide reductase subunit N (EC 1.18.-.-) OR Light-independent protochlorophyllide reductase subunit B (EC 1.18.-.-) OR Light-independent protochlorophyllide reductase iron-sulfur ATP-binding protein ChlL (EC 1.18.-.-)
2 H+ + Chlorophyllide + Phytyl diphosphate <=> PPi + Chlorophyll a (rxn04161; conditional)
  requires: Chlorophyll a synthase ChlG (EC 2.5.1.62)
H2O + Chlorophyll a <=> 2 H+ + Phytol + Chlorophyllide (rxn03895; conditional)
  requires: chlorophyllase (EC 3.1.1.14)
NADPH + O2 + H+ + Chlorophyllide <=> H2O + NADP + 7-Hydroxychlorophyllide a (rxn11737; conditional)
NADPH + O2 + H+ + 7-Hydroxychlorophyllide a <=> 2 H2O + NADP + Chlorophyllide b (rxn11738; conditional)
NADP + Divinyl chlorophyllide a <=> NADPH + H+ + Divinylprotochlorophyllide (rxn04162; conditional)
  requires: Light-dependent protochlorophyllide reductase (EC 1.3.1.33)
2 H+ + Divinylprotochlorophyllide <=> Protochlorophyllide (rxn04158; conditional)
  requires: Protein BchJ, involved in reduction of C-8 vinyl of divinyl protochlorophyllide
ATP + L-Threonine => ADP + H+ + L-Threonine phosphate (rxn04386; conditional)
ATP + L-Threonine <=> ADP + H+ + L-Threonine phosphate (rxn04386; gapfilling)
H+ + L-Threonine phosphate => CO2 + (R)-1-Aminopropan-2-yl phosphate (rxn04385; conditional)
  requires: L-threonine 3-O-phosphate decarboxylase (EC 4.1.1.81)
ATP + (R)-1-Aminopropan-2-yl phosphate + Adenosylcobyric acid <=> ADP + Phosphate + H+ + Adenosyl cobinamide phosphate (rxn04384; conditional)
  requires: Adenosylcobinamide-phosphate synthase
ATP + H+ + Cobinamide <=> Triphosphate + Adenosyl cobinamide (rxn05029; conditional)
  requires: Cob(I)alamin adenosyltransferase PduO (EC 2.5.1.17) OR Cob(I)alamin adenosyltransferase (EC 2.5.1.17)
GTP + Adenosyl cobinamide <=> GDP + H+ + Adenosyl cobinamide phosphate (rxn04413; conditional)
  requires: Adenosylcobinamide-phosphate guanylyltransferase (EC 2.7.7.62)
S-Adenosyl-L-methionine + Cobalt-precorrin 6B <=> S-Adenosyl-homocysteine + H+ + Cobalt-precorrin 7 (rxn07588; conditional)
  requires: Cobalt-precorrin-6y C5-methyltransferase (EC 2.1.1.-)
S-Adenosyl-L-methionine + Cobalt-precorrin 7 <=> CO2 + S-Adenosyl-homocysteine + Cobalt-precorrin 8 (rxn07589; conditional)
  requires: Cobalt-precorrin-6y C15-methyltransferase [decarboxylating] (EC 2.1.1.-)
H+ + Cobalt-precorrin 8 <=> Cobyrinate (rxn04052; conditional)
  requires: Cobalt-precorrin-8x methylmutase (EC 5.4.1.2)
2 H2O + 2 ATP + 2 L-Glutamine + Cobyrinate <=> 2 ADP + 2 Phosphate + 2 L-Glutamate + 2 H+ + Cob(II)yrinate diamide (rxn06979; conditional)
  requires: Cobyrinic acid A,C-diamide synthase
ATP + L-Glutamate + tRNA-Glu => PPi + AMP + H+ + L-Glutamyl-tRNA-Glu (rxn06937; conditional)
  requires: Glutamyl-tRNA synthetase (EC 6.1.1.17)
NADPH + H+ + L-Glutamyl-tRNA-Glu <=> NADP + L-Glutamate1-semialdehyde + tRNA-Glu (rxn06591; conditional)
  requires: Glutamyl-tRNA reductase (EC 1.2.1.70)
H2O + Pheophorbide a <=> CO2 + Methanol + Pyropheophorbide a (rxn13971; conditional)
NADPH + O2 + 2 H+ + Pheophorbide a <=> NADP + Red chlorophyll catabolite (rxn14170; conditional)
Protoporphyrin + Fe+2 <=> Heme + 2 H+ (rxn00224; conditional)
  requires: Ferrochelatase, protoheme ferro-lyase (EC 4.99.1.1)
H2O + Heme + Farnesyldiphosphate <=> PPi + hemeO (rxn05120; conditional)
  requires: Heme O synthase, protoheme IX farnesyltransferase (EC 2.5.1.-) COX10-CtaB
H2O + Heme + Farnesyldiphosphate <=> PPi + hemeO (rxn05120; gapfilling)
H2O + Heme + Farnesyldiphosphate <=> PPi + hemeO (rxn05120; gapfilling)
Hydroxymethylbilane <=> H2O + UroporphyrinogenI (rxn02265; gapfilling)
4 H+ + UroporphyrinogenI <=> 4 CO2 + CoproporphyrinogenI (rxn03384; conditional)
  requires: Uroporphyrinogen III decarboxylase (EC 4.1.1.37)
4 H+ + UroporphyrinogenIII <=> 4 CO2 + CoproporphyrinogenIII (rxn02288; conditional)
  requires: Uroporphyrinogen III decarboxylase (EC 4.1.1.37)
O2 + 2 H+ + CoproporphyrinogenIII <=> 2 H2O + 2 CO2 + ProtoporphyrinogenIX (rxn02303; conditional)
  requires: Hypothetical radical SAM family enzyme in heat shock gene cluster, similarity with CPO of BS HemN-type OR Coproporphyrinogen III oxidase, aerobic (EC 1.3.3.3)
3 O2 + 2 ProtoporphyrinogenIX <=> 6 H2O + 2 Protoporphyrin (rxn02304; conditional)
  requires: Protoporphyrinogen IX oxidase, aerobic, HemY (EC 1.3.3.4)
H2O + ATP + Mg + Protoporphyrin <=> ADP + Phosphate + 3 H+ + Mg-protoporphyrin IX (rxn02733; conditional)
  requires: Protoporphyrin IX Mg-chelatase subunit I (EC 6.6.1.1) OR Protoporphyrin IX Mg-chelatase subunit H (EC 6.6.1.1) OR Protoporphyrin IX Mg-chelatase subunit D (EC 6.6.1.1)
S-Adenosyl-L-methionine + Mg-protoporphyrin IX <=> S-Adenosyl-homocysteine + Mg-Protoporphyrin IX 13-monomethyl ester (rxn02959; conditional)
  requires: Mg-protoporphyrin O-methyltransferase (EC 2.1.1.11)
NADPH + O2 + H+ + Mg-Protoporphyrin IX 13-monomethyl ester <=> H2O + NADP + 13(1)-Hydroxy-Mg-protoporphyrin IX 13-monomethyl ester (rxn04152; conditional)
  requires: Mg protoporphyrin IX monomethyl ester oxidative cyclase (aerobic) (EC 1.14.13.81)
NADPH + O2 + H+ + 13(1)-Hydroxy-Mg-protoporphyrin IX 13-monomethyl ester <=> 2 H2O + NADP + 13(1)-Oxo-Mg-protoporphyrin IX 13-monomethyl ester (rxn04153; conditional)
  requires: Mg protoporphyrin IX monomethyl ester oxidative cyclase (aerobic) (EC 1.14.13.81)
NADPH + O2 + H+ + 13(1)-Oxo-Mg-protoporphyrin IX 13-monomethyl ester <=> 2 H2O + NADP + Divinylprotochlorophyllide (rxn04154; conditional)
  requires: Mg protoporphyrin IX monomethyl ester oxidative cyclase (aerobic) (EC 1.14.13.81)
NADPH + H+ + Divinylprotochlorophyllide <=> NADP + Protochlorophyllide (rxn04705; conditional)
  requires: Divinyl protochlorophyllide a 8-vinyl-reductase (EC 1.3.1.75)
S-Adenosyl-L-methionine + Precorrin 2 <=> S-Adenosyl-homocysteine + H+ + Precorrin 3A (rxn02775; conditional)
  requires: Cobalt-precorrin-2 C20-methyltransferase (EC 2.1.1.130) OR precorrin-2 C20-methyltransferase (EC 2.1.1.130)
NADH + O2 + 2 H+ + Precorrin 3A <=> H2O + NAD + Precorrin 3B (rxn03532; conditional)
S-Adenosyl-L-methionine + Precorrin 3B <=> S-Adenosyl-homocysteine + 2 H+ + Precorrin 4 (rxn03513; conditional)
  requires: Cobalt-precorrin-3b C17-methyltransferase OR precorrin-3B C17-methyltransferase (EC 2.1.1.131)
S-Adenosyl-L-methionine + Precorrin 4 <=> S-Adenosyl-homocysteine + H+ + Precorrin 5 (rxn03514; conditional)
  requires: Cobalt-precorrin-4 C11-methyltransferase (EC 2.1.1.133)
H2O + S-Adenosyl-L-methionine + Precorrin 5 <=> S-Adenosyl-homocysteine + Acetate + 2 H+ + Precorrin 6A (rxn03534; conditional)
  requires: Precorrin-6A synthase (EC 2.1.1.152)
2 S-Adenosyl-L-methionine + CoproporphyrinogenIII <=> 2 CO2 + 2 L-Methionine + ProtoporphyrinogenIX + 2 5'-Deoxyadenosine (rxn04704; conditional)
  requires: Similar to coproporphyrinogen III oxidase, oxygen-independent (EC 1.3.99.22) OR Coproporphyrinogen III oxidase, oxygen-independent (EC 1.3.99.22)
ProtoporphyrinogenIX + 3 mql7 <=> Protoporphyrin + 3 Menaquinol (rxn16331; conditional)
ATP + 1-Aminopropan-2-ol + Adenosylcobyric acid <=> ADP + Phosphate + H+ + Adenosyl cobinamide (rxn05054; conditional)
  requires: Adenosylcobinamide-phosphate synthase
NAD + 7-Hydroxychlorophyllide a <=> NADH + H+ + Chlorophyllide b (rxn14031; conditional)
  requires: chlorophyll(ide) b reductase (EC 1.1.1.294)
NADP + 7-Hydroxychlorophyllide a <=> NADPH + H+ + Chlorophyllide b (rxn14224; conditional)
  requires: chlorophyll(ide) b reductase (EC 1.1.1.294)
3 O2 + ProtoporphyrinogenIX <=> 3 H2O2 + Protoporphyrin (rxn20627; gapfilling)